Curated chemical-gene interactions, Comparative Toxicogenomics Database (part 7 of 9)
Organism: Homo sapiens

- Genistein inhibits the reaction [[malondialdehyde-low density lipoprotein, human affects glutathione metabolic process] which results in decreased abundance of the compound], in Human Umbilical Vein Endothelial Cells, Cells, Cultured (PMID 28688900)
- geraniol inhibits the reaction [[Rotenone results in increased glutathione metabolic process] which results in decreased abundance of the compound], in Neural Stem Cells, Cell Line, Tumor (PMID 30141137)
- GHRL protein inhibits the reaction [[Paraquat results in increased glutathione metabolic process] which results in decreased abundance of the compound], in A549 Cells (PMID 31381934)
- gingerol inhibits the reaction [[mono-(2-ethylhexyl)phthalate affects glutathione metabolic process] which results in decreased abundance of the compound], in Human Umbilical Vein Endothelial Cells, Intracellular Space (PMID 28988496)
- ginsenoside Re inhibits the reaction [[Glucose affects glutathione metabolic process] which results in decreased abundance of the compound], in Trophoblasts, Cell Line, Transformed (PMID 39798073)
- GJA1 protein affects the reaction [[Cisplatin affects glutathione metabolic process] which results in decreased abundance of the compound], in Kidney Tubules, Proximal, Epithelial Cells, Cell Line, Transformed (PMID 34785303)
- GJA1 protein affects the reaction [[erastin affects glutathione metabolic process] which results in decreased abundance of the compound], in Kidney Tubules, Proximal, Epithelial Cells, Cell Line, Transformed (PMID 34785303)
- GLS2 protein inhibits the reaction [[Arsenic Trioxide affects glutathione metabolic process] which results in decreased abundance of the compound], in Neuroglia, Cell Line, Tumor (PMID 24276018)
- GLS2 protein inhibits the reaction [[Hydrogen Peroxide affects glutathione metabolic process] which results in decreased abundance of the compound], in Neuroglia, Cell Line, Tumor (PMID 24276018)
- GLS protein inhibits the reaction [[Arsenic Trioxide affects glutathione metabolic process] which results in decreased abundance of the compound], in Neuroglia, Cell Line, Tumor (PMID 24276018)
- GLS protein inhibits the reaction [[Hydrogen Peroxide affects glutathione metabolic process] which results in decreased abundance of the compound], in Neuroglia, Cell Line, Tumor (PMID 24276018)
- [Glucose affects glutathione metabolic process] which results in decreased abundance of the compound, in Erythrocytes (PMID 28911973)
- [Glucose affects glutathione metabolic process] which results in decreased abundance of the compound, in Hep G2 Cells (PMID 39059604)
- [Glucose affects glutathione metabolic process] which results in decreased abundance of the compound, in Trophoblasts, Cell Line, Transformed (PMID 39798073)
- [[Glucose co-treated with Fatty Acids, Nonesterified] affects glutathione metabolic process] which results in decreased abundance of the compound, in Hep G2 Cells (PMID 39059604)
- [Glucose results in increased glutathione metabolic process] which results in decreased abundance of the compound, in Skin, Cell Line, Tumor (PMID 32275922)
- [Glucose results in increased glutathione metabolic process] which results in decreased abundance of the compound, in Human Umbilical Vein Endothelial Cells (PMID 31115753)
- [Glycyrrhizic Acid affects glutathione metabolic process] which results in decreased abundance of the compound, in Cervix Uteri, Cell Line, Tumor (PMID 35844403)
- [Glyphosate affects glutathione metabolic process] which results in increased abundance of the compound, in Epithelial Cells, Cell Line, Tumor (PMID 24999230)
- [harman affects glutathione metabolic process] which results in decreased abundance of the compound, in Neurons, Cell Line, Tumor (PMID 35985368)
- [Heptachlor results in increased glutathione metabolic process] which results in decreased abundance of the compound, in Kidney Tubules, Proximal, Epithelial Cells, Cell Line, Transformed (PMID 30719927)
- hugan qingzhi inhibits the reaction [[Fatty Acids, Nonesterified affects glutathione metabolic process] which results in decreased abundance of the compound], in Hepatocytes, Cell Line (PMID 24735863)
- hugan qingzhi inhibits the reaction [[Fatty Acids, Nonesterified affects glutathione metabolic process] which results in decreased abundance of the compound], in Hep G2 Cells (PMID 24735863)
- [Humic Substances affects glutathione metabolic process] which results in increased abundance of the compound, in Cervix Uteri, Epithelial Cells, Cell Line, Tumor (PMID 25728215)
- Humic Substances promotes the reaction [[Arsenic Trioxide affects glutathione metabolic process] which results in increased abundance of the compound], in Cervix Uteri, Epithelial Cells, Cell Line, Tumor (PMID 25728215)
- [Hydrogen Peroxide affects glutathione metabolic process] which results in decreased abundance of the compound, in Neuroglia, Cell Line, Tumor (PMID 24276018)
- [Hydrogen Peroxide affects glutathione metabolic process] which results in decreased abundance of the compound, in Hep G2 Cells (PMID 28213291)
- [Hydrogen Peroxide affects glutathione metabolic process] which results in decreased abundance of the compound, in Leukocytes (PMID 32679257)
- [Hydrogen Peroxide affects glutathione metabolic process] which results in decreased abundance of the compound, in Fibroblasts, Cells, Cultured (PMID 28285367)
- [Hydrogen Peroxide affects glutathione metabolic process] which results in decreased abundance of the compound, in Retinal Ganglion Cells, Cell Line, Transformed, Intracellular Space (PMID 32980322)
- [Hydrogen Peroxide affects glutathione metabolic process] which results in decreased abundance of the compound, in Jurkat Cells (PMID 38555047)
- [Hydrogen Peroxide affects glutathione metabolic process] which results in decreased abundance of the compound, in Periodontal Ligament, Stem Cells, Cells, Cultured (PMID 39743035)
- [Hydrogen Peroxide results in increased glutathione metabolic process] which results in decreased abundance of the compound, in Precursor Cells, B-Lymphoid, Myeloid Cells, Cell Line, Tumor (PMID 30388846)
- [Hydrogen Peroxide results in increased glutathione metabolic process] which results in decreased abundance of the compound, in Neural Stem Cells, Cell Line, Tumor (PMID 27624276)
- [Hydrogen Peroxide results in increased glutathione metabolic process] which results in decreased abundance of the compound, in Nucleus Pulposus, Cells, Cultured (PMID 34499403)
- [Hydrogen Peroxide results in increased glutathione metabolic process] which results in decreased abundance of the compound, in Hep G2 Cells (PMID 34655286)
- [Hydrogen Peroxide results in increased glutathione metabolic process] which results in increased oxidation of the compound, in Aorta, Endothelial Cells, Cells, Cultured (PMID 31935365)
- [[Hydrogen Peroxide results in increased susceptibility to 4'-hydroxydiclofenac] which affects glutathione metabolic process] which results in decreased abundance of the compound, in HL-60 Cells (PMID 28754375)
- [[Hydrogen Peroxide results in increased susceptibility to Diclofenac] which affects glutathione metabolic process] which results in decreased abundance of the compound, in HL-60 Cells (PMID 28754375)
- [Ibuprofen affects glutathione metabolic process] which results in decreased abundance of the compound, in Hepatocytes, Cell Line, Tumor (PMID 26921665)
- [Imatinib Mesylate affects glutathione metabolic process] which results in decreased abundance of the compound, in Hep G2 Cells (PMID 35190838)
- [imidazopyrazole analog results in increased glutathione metabolic process] which results in decreased abundance of the compound, in Precursor Cells, B-Lymphoid, Myeloid Cells, Cell Line, Tumor (PMID 30388846)
- [indeno(1,2,3-cd)pyrene results in increased glutathione metabolic process] which results in decreased abundance of the compound, in Alveolar Epithelial Cells, Cell Line (PMID 29526570)
- [iprodione affects glutathione metabolic process] which results in decreased abundance of the compound, in A549 Cells (PMID 33245377)
- [Isoniazid affects glutathione metabolic process] which results in decreased abundance of the compound, in Hep G2 Cells (PMID 40015660)
- jujuboside A inhibits the reaction [[[Glucose co-treated with Fatty Acids, Nonesterified] affects glutathione metabolic process] which results in decreased abundance of the compound], in Hep G2 Cells (PMID 39059604)
- kaempferol analog inhibits the reaction [[Acetaminophen affects glutathione metabolic process] which results in decreased abundance of the compound], in Hepatocytes, Cell Line (PMID 36150480)
- KDM4A protein affects the reaction [[cobaltous chloride results in decreased abundance of Oxygen] inhibits the reaction [[erastin affects glutathione metabolic process] which results in decreased abundance of the compound]], in Cervix Uteri, Cell Line, Tumor (PMID 38727079)
- KDM4A protein affects the reaction [[cobaltous chloride results in decreased abundance of Oxygen] inhibits the reaction [[erastin affects glutathione metabolic process] which results in decreased abundance of the compound]], in HeLa Cells (PMID 38727079)
- KEAP1 protein affects the reaction [[Firemaster BP-6 affects glutathione metabolic process] which results in decreased abundance of the compound], in Liver, Cell Line, Transformed (PMID 39934342)
- [kirenol affects glutathione metabolic process] which results in decreased abundance of the compound, in Thyroid Gland, Cell Line, Tumor (PMID 33331091)
- [[lead acetate results in increased abundance of Lead] which affects glutathione metabolic process] which results in decreased abundance of the compound, in Neurons, Cell Line, Tumor (PMID 39032614)
- [Lead affects glutathione metabolic process] which results in decreased abundance of the compound, in Neurons, Cell Line, Tumor (PMID 24881885)
- [Lead affects glutathione metabolic process] which results in decreased abundance of the compound, in Neuroglia, Cell Line, Tumor, Intracellular Space (PMID 34165617)
- leonurine inhibits the reaction [[erastin affects glutathione metabolic process] which results in decreased abundance of the compound], in Kidney Tubules, Proximal, Cells, Cultured (PMID 38670420)
- [Levofloxacin affects glutathione metabolic process] which results in decreased abundance of the compound, in Hepatocytes, Cell Line, Tumor (PMID 26921665)
- [lipopolysaccharide, E coli O55-B5 affects glutathione metabolic process] which results in decreased abundance of the compound, in Bronchi, Cell Line, Transformed (PMID 38454815)
- [lobetyolin affects glutathione metabolic process] which results in decreased abundance of the compound, in Breast, Cell Line, Tumor, Intracellular Space (PMID 34075790)
- [Malathion results in increased glutathione metabolic process] which results in decreased abundance of the compound, in Hep G2 Cells (PMID 30673264)
- [malealdehyde affects glutathione metabolic process] which affects the abundance of the compound, in Hepatocytes, Cells, Cultured (PMID 32544017)
- [malondialdehyde-low density lipoprotein, human affects glutathione metabolic process] which results in decreased abundance of the compound, in Human Umbilical Vein Endothelial Cells, Cells, Cultured (PMID 28688900)
- MCU protein inhibits the reaction [[Lead affects glutathione metabolic process] which results in decreased abundance of the compound], in Neurons, Cell Line, Tumor (PMID 24881885)
- [mephedrone affects glutathione metabolic process] which results in decreased abundance of the compound, in Neurons, Cell Line, Tumor, Intracellular Space (PMID 32382956)
- [[Mercuric Chloride results in increased abundance of Mercury] which affects glutathione metabolic process] which results in decreased abundance of the compound, in Hep G2 Cells, Intracellular Space (PMID 33497711)
- [methylone affects glutathione metabolic process] which results in decreased abundance of the compound, in Neurons, Cell Line, Tumor, Intracellular Space (PMID 33609514)
- [methylone affects glutathione metabolic process] which results in increased abundance of the compound, in Neurons, Cell Line, Tumor, Extracellular Fluid (PMID 33609514)
- MFN2 protein affects the reaction [[sodium arsenite affects glutathione metabolic process] which results in decreased abundance of the compound], in Fetus, Hepatocytes, Cell Line (PMID 32593899)
- MIR155 mRNA promotes the reaction [[perfluorooctane sulfonic acid affects glutathione metabolic process] which results in decreased abundance of the compound], in Hep G2 Cells (PMID 26844784)
- MIR34A mRNA inhibits the reaction [Genistein inhibits the reaction [[malondialdehyde-low density lipoprotein, human affects glutathione metabolic process] which results in decreased abundance of the compound]], in Human Umbilical Vein Endothelial Cells, Cells, Cultured (PMID 28688900)
- MitoTEMPO inhibits the reaction [[Glucose results in increased glutathione metabolic process] which results in decreased abundance of the compound], in Human Umbilical Vein Endothelial Cells (PMID 31115753)
- [mono-(2-ethylhexyl)phthalate affects glutathione metabolic process] which results in decreased abundance of the compound, in Human Umbilical Vein Endothelial Cells, Intracellular Space (PMID 28988496)
- [mono-(2-ethylhexyl)phthalate affects glutathione metabolic process] which results in decreased abundance of the compound, in Human Umbilical Vein Endothelial Cells (PMID 24836450)
- monoisoamyl-2,3-dimercaptosuccinate inhibits the reaction [[Cacodylic Acid affects glutathione metabolic process] which results in decreased abundance of the compound], in Epithelial Cells, Cell Line, Tumor (PMID 32474354)
- monoisoamyl-2,3-dimercaptosuccinate inhibits the reaction [[sodium arsenite affects glutathione metabolic process] which results in decreased abundance of the compound], in Epithelial Cells, Cell Line, Tumor (PMID 32474354)
- monoisoamyl-2,3-dimercaptosuccinate promotes the reaction [[sodium arsenite affects glutathione metabolic process] which results in increased abundance of the compound], in Keratinocytes, Cell Line (PMID 23681673)
- [N-(1,3-dimethylbutyl)-N'-phenyl-1,4-phenylenediamine affects glutathione metabolic process] which results in decreased abundance of the compound, in Neurons, Cell Line, Transformed (PMID 39983890)
- [Nanotubes, Carbon results in increased glutathione metabolic process] which results in decreased abundance of the compound, in Aorta, Muscle, Smooth, Vascular, Myocytes, Smooth Muscle, Cells, Cultured (PMID 31047983)
- naringenin inhibits the reaction [[Trichloroethylene affects glutathione metabolic process] which results in decreased abundance of the compound], in HaCaT Cells (PMID 25855085)
- naringenin promotes the reaction [[bisphenol A results in increased glutathione metabolic process] which results in decreased abundance of the compound], in HT29 Cells (PMID 36235125)
- [naringenin results in increased glutathione metabolic process] which results in decreased abundance of the compound, in HT29 Cells (PMID 36235125)
- [N-benzylpiperazine affects glutathione metabolic process] which results in decreased abundance of the compound, in Cell Line, Tumor (PMID 25900438)
- [nefazodone affects glutathione metabolic process] which results in decreased abundance of the compound, in Hepatocytes, Cell Line, Tumor (PMID 26921665)
- NFE2L2 protein affects the reaction [[Isoniazid affects glutathione metabolic process] which results in decreased abundance of the compound], in Hep G2 Cells (PMID 40015660)
- NFE2L2 protein affects the reaction [[Nitrofurantoin affects glutathione metabolic process] which results in increased abundance of the compound], in Hep G2 Cells, Intracellular Space (PMID 34021431)
- NFE2L2 protein affects the reaction [Rutin inhibits the reaction [[[lead acetate results in increased abundance of Lead] which affects glutathione metabolic process] which results in decreased abundance of the compound]], in Neurons, Cell Line, Tumor (PMID 39032614)
- NFE2L2 protein affects the reaction [SRT1720 inhibits the reaction [[Cisplatin affects glutathione metabolic process] which results in decreased abundance of the compound]], in Chondrocytes, Cell Line, Transformed (PMID 37497868)
- NFE2L2 protein affects the reaction [tempol inhibits the reaction [[lipopolysaccharide, E coli O55-B5 affects glutathione metabolic process] which results in decreased abundance of the compound]], in Bronchi, Cell Line, Transformed (PMID 38454815)
- NFE2L2 protein affects the reaction [Thioctic Acid inhibits the reaction [[cyanoginosin LR affects glutathione metabolic process] which results in decreased abundance of the compound]], in Hep G2 Cells (PMID 32061150)
- NFE2L2 protein affects the reaction [Thioctic Acid inhibits the reaction [[cyanoginosin LR affects glutathione metabolic process] which results in decreased abundance of the compound]], in Liver, Cell Line, Tumor (PMID 32061150)
- NFE2L2 protein inhibits the reaction [[arsenite affects glutathione metabolic process] which results in decreased abundance of the compound], in Bronchi, Epithelial Cells, Cell Line (PMID 32030632)
- NFE2L2 protein inhibits the reaction [[lipopolysaccharide, E coli O55-B5 affects glutathione metabolic process] which results in decreased abundance of the compound], in Bronchi, Cell Line, Transformed (PMID 38454815)
- NFE2L2 protein inhibits the reaction [[sodium arsenite affects glutathione metabolic process] which results in decreased abundance of the compound], in Bronchi, Epithelial Cells, Cell Line, Transformed (PMID 27774770)
- [nickel monoxide results in increased glutathione metabolic process] which results in decreased abundance of the compound, in Respiratory Mucosa, Cell Line, Transformed (PMID 35061333)
- [Nitrofurantoin affects glutathione metabolic process] which results in increased abundance of the compound, in Hep G2 Cells, Intracellular Space (PMID 34021431)
- [Nitrofurantoin affects glutathione metabolic process] which results in increased abundance of the compound, in Hepatocytes, Cells, Cultured, Intracellular Space (PMID 34021431)
- [Nitrofurantoin affects glutathione metabolic process] which results in increased abundance of the compound, in Fetus, Mesencephalon, Neurons, Cell Line, Transformed, Intracellular Space (PMID 34021431)
- [[Nitrofurantoin affects the susceptibility to benzyloxycarbonylleucyl-leucyl-leucine aldehyde] which affects glutathione metabolic process] which affects the abundance of the compound, in Hep G2 Cells, Intracellular Space (PMID 34021431)
- [[Nitrofurantoin affects the susceptibility to Bortezomib] which affects glutathione metabolic process] which affects the abundance of the compound, in Hep G2 Cells, Intracellular Space (PMID 34021431)
- [[Nitrofurantoin affects the susceptibility to Paraquat] which affects glutathione metabolic process] which affects the abundance of the compound, in Hep G2 Cells, Intracellular Space (PMID 34021431)
- [[Nitrofurantoin affects the susceptibility to Paraquat] which affects glutathione metabolic process] which affects the abundance of the compound, in Hepatocytes, Cells, Cultured, Intracellular Space (PMID 34021431)
- [[Nitrofurantoin affects the susceptibility to Rotenone] which affects glutathione metabolic process] which affects the abundance of the compound, in Hepatocytes, Cells, Cultured, Intracellular Space (PMID 34021431)
- [[Nitrofurantoin affects the susceptibility to Rotenone] which affects glutathione metabolic process] which affects the abundance of the compound, in Hep G2 Cells, Intracellular Space (PMID 34021431)
- N,N'-Bis(2-mercaptoethyl)isophthalamide inhibits the reaction [[Lead affects glutathione metabolic process] which results in decreased abundance of the compound], in Neuroglia, Cell Line, Tumor, Intracellular Space (PMID 34165617)
- [norharman affects glutathione metabolic process] which results in decreased abundance of the compound, in Neurons, Cell Line, Tumor (PMID 35985368)
- [ochratoxin A affects glutathione metabolic process] which results in decreased abundance of the compound, in Kidney Tubules, Proximal, Cell Line, Tumor (PMID 38896176)
- [ochratoxin A results in increased glutathione metabolic process] which results in decreased abundance of the compound, in Kidney Tubules, Proximal, Epithelial Cells, Cell Line, Transformed (PMID 34101318)
- [Okadaic Acid affects glutathione metabolic process] which results in decreased abundance of the compound, in Retinal Pigment Epithelium, Cell Line (PMID 35577138)
- [[Oleic Acid co-treated with Dibutyl Phthalate] affects glutathione metabolic process] which results in decreased abundance of the compound, in Hep G2 Cells (PMID 33508418)
- [o,p'-DDT results in increased glutathione metabolic process] which results in increased oxidation of the compound, in Liver, Hepatocytes, Cell Line (PMID 35122929)
- [Oxidopamine affects glutathione metabolic process] which results in decreased abundance of the compound, in Neurons, Cell Line, Tumor (PMID 38056806)
- [[Palmitic Acid co-treated with Arsenic] affects glutathione metabolic process] which results in increased abundance of the compound, in Hep G2 Cells (PMID 33736254)
- [Palmitic Acid results in increased glutathione metabolic process] which results in decreased abundance of the compound, in Human Umbilical Vein Endothelial Cells (PMID 26422990)
- [Paraquat affects glutathione metabolic process] which results in decreased abundance of the compound, in Hepatocytes, Cells, Cultured, Intracellular Space (PMID 34021431)
- [Paraquat results in increased glutathione metabolic process] which results in decreased abundance of the compound, in A549 Cells (PMID 31381934)
- [Parathion results in increased glutathione metabolic process] which results in increased abundance of the compound, in Neural Stem Cells, Cell Line, Tumor (PMID 36058312)
- [Paroxetine affects glutathione metabolic process] which results in decreased abundance of the compound, in A549 Cells (PMID 36460226)
- [Paroxetine affects glutathione metabolic process] which results in decreased abundance of the compound, in HT29 Cells (PMID 36460226)
- [[Paroxetine co-treated with Amitriptyline] affects glutathione metabolic process] which results in decreased abundance of the compound, in HT29 Cells (PMID 36460226)
- [[Paroxetine co-treated with Amitriptyline] affects glutathione metabolic process] which results in decreased abundance of the compound, in A549 Cells (PMID 36460226)
- [parthenolide affects glutathione metabolic process] which results in increased abundance of the compound, in Hep G2 Cells (PMID 36591540)
- [Particulate Matter affects glutathione metabolic process] which results in decreased abundance of the compound, in Neurons, Cell Line, Tumor (PMID 36700298)
- [[Particulate Matter co-treated with Hydrocarbons] results in increased glutathione metabolic process] which results in decreased abundance of the compound, in Respiratory Mucosa, Cell Line, Transformed (PMID 34653646)
- [Particulate Matter results in increased glutathione metabolic process] which results in decreased abundance of the compound, in A549 Cells (PMID 29374380)
- [Particulate Matter results in increased glutathione metabolic process] which results in decreased abundance of the compound, in Neural Stem Cells, Cell Line, Tumor (PMID 27624276)
- [Patulin affects glutathione metabolic process] which results in decreased abundance of the compound, in HEK293 Cells, Intracellular Space (PMID 33577942)
- [Patulin affects glutathione metabolic process] which results in decreased abundance of the compound, in HEK293 Cells (PMID 35772596)
- [Patulin affects glutathione metabolic process] which results in decreased abundance of the compound, in Kidney Tubules, Proximal, Cell Line, Transformed (PMID 35772596)
- p-coumaric acid inhibits the reaction [[[Arachidonic Acid co-treated with Iron] results in increased glutathione metabolic process] which results in decreased abundance of the compound], in Hep G2 Cells (PMID 30626086)
- [pentedrone affects glutathione metabolic process] which results in decreased abundance of the compound, in Neurons, Cell Line, Tumor, Intracellular Space (PMID 33609514)
- [pentedrone affects glutathione metabolic process] which results in increased abundance of the compound, in Neurons, Cell Line, Tumor, Extracellular Fluid (PMID 33609514)
- [perfluorooctane sulfonic acid affects glutathione metabolic process] which results in decreased abundance of the compound, in Hep G2 Cells (PMID 26844784)
- [perfluorooctanoic acid affects glutathione metabolic process] which results in increased abundance of the compound, in Pancreas, Cell Line, Tumor (PMID 33422635)
- [phenanthrene results in increased glutathione metabolic process] which results in decreased abundance of the compound, in Alveolar Epithelial Cells, Cell Line (PMID 29526570)
- [phenethyl isothiocyanate affects glutathione metabolic process] which results in decreased abundance of the compound, in HCT116 Cells (PMID 26945724)
- phenethyl isothiocyanate promotes the reaction [[Deferoxamine affects glutathione metabolic process] which results in decreased abundance of the compound], in HCT116 Cells (PMID 26945724)
- pimagedine inhibits the reaction [[Pyruvaldehyde affects glutathione metabolic process] which results in decreased abundance of the compound], in Human Umbilical Vein Endothelial Cells (PMID 33930484)
- Pioglitazone promotes the reaction [[1-Methyl-4-phenylpyridinium results in increased glutathione metabolic process] which results in increased abundance of the compound], in Neural Stem Cells, Cell Line, Tumor (PMID 30965670)
- [Plant Extracts affects glutathione metabolic process] which results in decreased abundance of the compound, in Keratinocytes, Cell Line (PMID 24967604)
- Plant Extracts inhibits the reaction [[[Arachidonic Acid co-treated with Iron] results in increased glutathione metabolic process] which results in decreased abundance of the compound], in Hep G2 Cells (PMID 30626086)
- Plant Extracts inhibits the reaction [[Fenton's reagent results in increased glutathione metabolic process] which results in decreased abundance of the compound], in Neural Stem Cells, Cell Line, Tumor (PMID 31125207)
- [Plant Extracts results in increased glutathione metabolic process] which results in decreased abundance of the compound, in Hep G2 Cells (PMID 34800081)
- [[Plasticizers co-treated with Cosmetics co-treated with Flame Retardants co-treated with perfluorooctanoic acid co-treated with Phytoestrogens] affects glutathione metabolic process] which affects the abundance of the compound, in MCF-7 Cells (PMID 33325755)
- POR protein affects the reaction [[Nitrofurantoin affects glutathione metabolic process] which results in increased abundance of the compound], in Hep G2 Cells, Intracellular Space (PMID 34021431)
- [Potassium Dichromate results in increased glutathione metabolic process] which results in decreased abundance of the compound, in Erythrocytes (PMID 29665407)
- PPARGC1A protein affects the reaction [SRT1720 inhibits the reaction [[Cisplatin affects glutathione metabolic process] which results in decreased abundance of the compound]], in Chondrocytes, Cell Line, Transformed (PMID 37497868)
- PPARG protein promotes the reaction [bergenin inhibits the reaction [[Hydrogen Peroxide results in increased glutathione metabolic process] which results in decreased abundance of the compound]], in Nucleus Pulposus, Cells, Cultured (PMID 34499403)
- Proanthocyanidins inhibits the reaction [[Arsenic Trioxide affects glutathione metabolic process] which results in decreased abundance of the compound], in Hepatocytes, Cell Line (PMID 31355259)

Compound: Glutathione (MeSH D005978)
